Regulon: SCO2964 regulon
Organism: Streptomyces coelicolor A3(2)
Source: Abasy Atlas

Activated targets (1):
- SCO2964: strong evidence

Repressed targets (2):
- actII-4 (SCO5085), actinorhodin cluster activator protein: weak evidence
- redD (SCO5877), transcriptional regulator RedD: weak evidence
